# Levcycloserine (USAN/INN)
KEGG drug D04706

## Properties
* Formula: C3H6N2O2
* Exact mass: 102.0429
* Mol weight: 102.09

## Efficacy
* Antibacterial

## Cross-references
* CAS: 339-72-0
* PubChem: 47206535
* ChEBI: 75592
* LigandBox: D04706
* NIKKAJI: J71.275B
